Nostocyclopeptide A2 (cpd11365) in ModelSEED biochemistry

formula C40H54N8O9, charge 0, mass 790.0; SMILES CC[C@H](C)[C@@H]1NC(=O)[C@@H](CCC(N)=O)NC(=O)CNC(=O)[C@H](Cc2ccc(O)cc2)/N=C\[C@H](Cc2ccccc2)NC(=O)[C@@H]2C[C@H](C)CN2C(=O)[C@H](CO)NC1=O; InChIKey OYHPNVXZUBWKJE-NDJHOONXSA-N

KEGG C15724; MetaCyc CPD-10373

Formed in:
- H2O [inside] + ATP [inside] + Nostocyclopeptide A2 [outside] => ADP [inside] + Phosphate [inside] + H+ [inside] + Nostocyclopeptide A2 [inside] (rxn18596, EC 3.6.3.23)